mono-(2-ethylhexyl)phthalate (part 4 of 11)
Mus musculus, Comparative Toxicogenomics Database, MeSH C016599

- [mono-(2-ethylhexyl)phthalate co-treated with Tretinoin] results in increased expression of DCT mRNA (PMID 36189433)
- [mono-(2-ethylhexyl)phthalate co-treated with Tretinoin] results in increased expression of DCX mRNA (PMID 36189433)
- [mono-(2-ethylhexyl)phthalate co-treated with Tretinoin] results in increased expression of DDAH1 mRNA (PMID 36189433)
- [monoethyl phthalate co-treated with mono-(2-ethylhexyl)phthalate co-treated with monobutyl phthalate co-treated with monoisononylphthalate co-treated with mono-isobutyl phthalate co-treated with mono-benzyl phthalate] affects the expression of DDAH1 mRNA (PMID 39752319)
- 7-methyl-5-(1-((3-(trifluoromethyl)phenyl)acetyl)-2,3-dihydro-1H-indol-5-yl)-7H-pyrrolo(2,3-d)pyrimidin-4-amine inhibits the reaction [mono-(2-ethylhexyl)phthalate results in increased expression of DDIT3 protein] (PMID 37979351)
- [monoethyl phthalate co-treated with mono-(2-ethylhexyl)phthalate co-treated with monobutyl phthalate co-treated with monoisononylphthalate co-treated with mono-isobutyl phthalate co-treated with mono-benzyl phthalate] affects the expression of DDX39A mRNA (PMID 39752319)
- [mono-(2-ethylhexyl)phthalate co-treated with Tretinoin] results in decreased expression of DEFB42 mRNA (PMID 36189433)
- [mono-(2-ethylhexyl)phthalate co-treated with Tretinoin] results in increased expression of DHRS3 mRNA (PMID 36189433)
- Acetylcysteine inhibits the reaction [mono-(2-ethylhexyl)phthalate results in increased expression of DIABLO protein] (PMID 39307383)
- Ru 360 inhibits the reaction [mono-(2-ethylhexyl)phthalate results in increased expression of DIABLO protein] (PMID 39307383)
- [mono-(2-ethylhexyl)phthalate co-treated with Tretinoin] results in increased expression of DIRAS2 mRNA (PMID 36189433)
- [mono-(2-ethylhexyl)phthalate co-treated with Tretinoin] results in increased expression of DLGAP2 mRNA (PMID 36189433)
- [mono-(2-ethylhexyl)phthalate co-treated with Tretinoin] results in decreased expression of DLGAP3 mRNA (PMID 36189433)
- [monoethyl phthalate co-treated with mono-(2-ethylhexyl)phthalate co-treated with monobutyl phthalate co-treated with monoisononylphthalate co-treated with mono-isobutyl phthalate co-treated with mono-benzyl phthalate] affects the expression of DLGAP5 mRNA (PMID 39752319)
- [mono-(2-ethylhexyl)phthalate co-treated with Tretinoin] results in increased expression of DLK2 mRNA (PMID 36189433)
- [monobutyl phthalate co-treated with mono-benzyl phthalate co-treated with mono-(2-ethylhexyl)phthalate co-treated with monoisononylphthalate] results in increased expression of DMRT1 mRNA (PMID 31015488)
- [mono-(2-ethylhexyl)phthalate co-treated with Tretinoin] results in decreased expression of DNAH5 mRNA (PMID 36189433)
- [mono-(2-ethylhexyl)phthalate co-treated with Tretinoin] results in decreased expression of DNAH9 mRNA (PMID 36189433)
- [mono-(2-ethylhexyl)phthalate co-treated with Tretinoin] results in decreased expression of DNAI1 mRNA (PMID 36189433)
- [monoethyl phthalate co-treated with mono-(2-ethylhexyl)phthalate co-treated with monobutyl phthalate co-treated with monoisononylphthalate co-treated with mono-isobutyl phthalate co-treated with mono-benzyl phthalate] affects the expression of DNAJB13 mRNA (PMID 39752319)
- [mono-(2-ethylhexyl)phthalate co-treated with Tretinoin] results in increased expression of DNAJC5G mRNA (PMID 36189433)
- [mono-(2-ethylhexyl)phthalate co-treated with Tretinoin] results in decreased expression of DNER mRNA (PMID 36189433)
- [mono-(2-ethylhexyl)phthalate co-treated with Tretinoin] results in decreased expression of DNMT3L mRNA (PMID 36189433)
- [monoethyl phthalate co-treated with mono-(2-ethylhexyl)phthalate co-treated with monobutyl phthalate co-treated with monoisononylphthalate co-treated with mono-isobutyl phthalate co-treated with mono-benzyl phthalate] affects the expression of DOCK5 mRNA (PMID 39752319)
- [mono-(2-ethylhexyl)phthalate co-treated with Tretinoin] results in decreased expression of DOK5 mRNA (PMID 36189433)
- [mono-(2-ethylhexyl)phthalate co-treated with Tretinoin] results in decreased expression of DPPA3-PS mRNA (PMID 36189433)
- [mono-(2-ethylhexyl)phthalate co-treated with Tretinoin] results in decreased expression of DPPA4 mRNA (PMID 36189433)
- [mono-(2-ethylhexyl)phthalate co-treated with Tretinoin] results in decreased expression of DPT mRNA (PMID 36189433)
- [monoethyl phthalate co-treated with mono-(2-ethylhexyl)phthalate co-treated with monobutyl phthalate co-treated with monoisononylphthalate co-treated with mono-isobutyl phthalate co-treated with mono-benzyl phthalate] affects the expression of DQX1 mRNA (PMID 39752319)
- [mono-(2-ethylhexyl)phthalate co-treated with Tretinoin] results in decreased expression of DRC1 mRNA (PMID 36189433)
- [mono-(2-ethylhexyl)phthalate co-treated with Tretinoin] results in decreased expression of DSCAML1 mRNA (PMID 36189433)
- [mono-(2-ethylhexyl)phthalate co-treated with Tretinoin] results in decreased expression of DST mRNA (PMID 36189433)
- [monoethyl phthalate co-treated with mono-(2-ethylhexyl)phthalate co-treated with monobutyl phthalate co-treated with monoisononylphthalate co-treated with mono-isobutyl phthalate co-treated with mono-benzyl phthalate] affects the expression of DSTN mRNA (PMID 39752319)
- [mono-(2-ethylhexyl)phthalate co-treated with Tretinoin] results in decreased expression of DUSP26 mRNA (PMID 36189433)
- [mono-(2-ethylhexyl)phthalate co-treated with Tretinoin] results in increased expression of DUSP5 mRNA (PMID 36189433)
- [mono-(2-ethylhexyl)phthalate co-treated with Tretinoin] results in decreased expression of DYNC1I1 mRNA (PMID 36189433)
- [mono-(2-ethylhexyl)phthalate co-treated with Tretinoin] results in decreased expression of EBF1 mRNA (PMID 36189433)
- [mono-(2-ethylhexyl)phthalate co-treated with Tretinoin] results in increased expression of ECM1 mRNA (PMID 36189433)
- [mono-(2-ethylhexyl)phthalate co-treated with Tretinoin] results in decreased expression of EDN2 mRNA (PMID 36189433)
- [monoethyl phthalate co-treated with mono-(2-ethylhexyl)phthalate co-treated with monobutyl phthalate co-treated with monoisononylphthalate co-treated with mono-isobutyl phthalate co-treated with mono-benzyl phthalate] affects the expression of EEF1B2 mRNA (PMID 39752319)
- [mono-(2-ethylhexyl)phthalate co-treated with Tretinoin] results in decreased expression of EFCAB8 mRNA (PMID 36189433)
- [mono-(2-ethylhexyl)phthalate co-treated with Tretinoin] results in increased expression of EFCC1 mRNA (PMID 36189433)
- [mono-(2-ethylhexyl)phthalate co-treated with Tretinoin] results in decreased expression of EFEMP1 mRNA (PMID 36189433)
- [mono-(2-ethylhexyl)phthalate co-treated with Tretinoin] results in decreased expression of EGR1 mRNA (PMID 36189433)
- [mono-(2-ethylhexyl)phthalate co-treated with Tretinoin] results in decreased expression of EGR2 mRNA (PMID 36189433)
- [mono-(2-ethylhexyl)phthalate co-treated with Tretinoin] results in decreased expression of EGR3 mRNA (PMID 36189433)
- [monoethyl phthalate co-treated with mono-(2-ethylhexyl)phthalate co-treated with monobutyl phthalate co-treated with monoisononylphthalate co-treated with mono-isobutyl phthalate co-treated with mono-benzyl phthalate] affects the expression of EGR3 mRNA (PMID 39752319)
- [mono-(2-ethylhexyl)phthalate co-treated with Tretinoin] results in decreased expression of EGR4 mRNA (PMID 36189433)
- [mono-(2-ethylhexyl)phthalate co-treated with Tretinoin] results in decreased expression of EHF mRNA (PMID 36189433)
- arginyl-2,'6'-dimethyltyrosyl-lysyl-phenylalaninamide inhibits the reaction [mono-(2-ethylhexyl)phthalate results in increased phosphorylation of EIF2A protein] (PMID 37979351)
- 4-phenylbutyric acid inhibits the reaction [mono-(2-ethylhexyl)phthalate results in increased phosphorylation of EIF2AK3 protein] (PMID 37692514)
- 7-methyl-5-(1-((3-(trifluoromethyl)phenyl)acetyl)-2,3-dihydro-1H-indol-5-yl)-7H-pyrrolo(2,3-d)pyrimidin-4-amine inhibits the reaction [mono-(2-ethylhexyl)phthalate results in increased phosphorylation of EIF2AK3 protein] (PMID 37979351)
- Acetylcysteine inhibits the reaction [mono-(2-ethylhexyl)phthalate results in increased phosphorylation of EIF2AK3 protein] (PMID 37692514)
- [mono-(2-ethylhexyl)phthalate co-treated with Tretinoin] results in decreased expression of ELAPOR1 mRNA (PMID 36189433)
- [mono-(2-ethylhexyl)phthalate co-treated with Tretinoin] results in increased expression of ELAVL3 mRNA (PMID 36189433)
- [mono-(2-ethylhexyl)phthalate co-treated with Tretinoin] results in decreased expression of ELF3 mRNA (PMID 36189433)
- [mono-(2-ethylhexyl)phthalate co-treated with Tretinoin] results in decreased expression of ELOVL2 mRNA (PMID 36189433)
- [monoethyl phthalate co-treated with mono-(2-ethylhexyl)phthalate co-treated with monobutyl phthalate co-treated with monoisononylphthalate co-treated with mono-isobutyl phthalate co-treated with mono-benzyl phthalate] affects the expression of ELOVL2 mRNA (PMID 39752319)
- [mono-(2-ethylhexyl)phthalate co-treated with Tretinoin] results in increased expression of ELOVL3 mRNA (PMID 36189433)
- [mono-(2-ethylhexyl)phthalate co-treated with Tretinoin] results in decreased expression of EMILIN3 mRNA (PMID 36189433)
- [mono-(2-ethylhexyl)phthalate co-treated with Tretinoin] results in decreased expression of EN1 mRNA (PMID 36189433)
- [mono-(2-ethylhexyl)phthalate co-treated with Tretinoin] results in decreased expression of ENKUR mRNA (PMID 36189433)
- [mono-(2-ethylhexyl)phthalate co-treated with Tretinoin] results in increased expression of ENPEP mRNA (PMID 36189433)
- [mono-(2-ethylhexyl)phthalate co-treated with Tretinoin] results in increased expression of ENPP1 mRNA (PMID 36189433)
- [mono-(2-ethylhexyl)phthalate co-treated with Tretinoin] results in increased expression of ENPP3 mRNA (PMID 36189433)
- [mono-(2-ethylhexyl)phthalate co-treated with Tretinoin] results in decreased expression of ENTPD1 mRNA (PMID 36189433)
- [mono-(2-ethylhexyl)phthalate co-treated with Tretinoin] results in increased expression of ENTPD3 mRNA (PMID 36189433)
- [mono-(2-ethylhexyl)phthalate co-treated with Tretinoin] results in increased expression of EPCAM mRNA (PMID 36189433)
- [mono-(2-ethylhexyl)phthalate co-treated with Tretinoin] results in decreased expression of EPHA5 mRNA (PMID 36189433)
- [mono-(2-ethylhexyl)phthalate co-treated with Tretinoin] results in decreased expression of EPHA6 mRNA (PMID 36189433)
- [monoethyl phthalate co-treated with mono-(2-ethylhexyl)phthalate co-treated with monobutyl phthalate co-treated with monoisononylphthalate co-treated with mono-isobutyl phthalate co-treated with mono-benzyl phthalate] affects the expression of EPHX2 mRNA (PMID 39752319)
- [mono-(2-ethylhexyl)phthalate co-treated with Tretinoin] results in decreased expression of EPPIN mRNA (PMID 36189433)
- [mono-(2-ethylhexyl)phthalate co-treated with Tretinoin] results in increased expression of ERBB3 mRNA (PMID 36189433)
- [mono-(2-ethylhexyl)phthalate co-treated with Tretinoin] results in decreased expression of ERICH6B mRNA (PMID 36189433)
- 4-phenylbutyric acid inhibits the reaction [mono-(2-ethylhexyl)phthalate results in increased phosphorylation of ERN1 protein] (PMID 37692514)
- Acetylcysteine inhibits the reaction [mono-(2-ethylhexyl)phthalate results in increased phosphorylation of ERN1 protein] (PMID 37692514)
- mono-(2-ethylhexyl)phthalate promotes the reaction [INS protein results in increased phosphorylation of ERN2 protein] (PMID 31009676)
- 7-methyl-5-(1-((3-(trifluoromethyl)phenyl)acetyl)-2,3-dihydro-1H-indol-5-yl)-7H-pyrrolo(2,3-d)pyrimidin-4-amine inhibits the reaction [mono-(2-ethylhexyl)phthalate results in increased expression of ERO1A protein] (PMID 37979351)
- [mono-(2-ethylhexyl)phthalate co-treated with Tretinoin] results in increased expression of ESM1 mRNA (PMID 36189433)
- [mono-(2-ethylhexyl)phthalate co-treated with Tretinoin] results in increased expression of ESPN mRNA (PMID 36189433)
- mono-(2-ethylhexyl)phthalate affects the reaction [[Dexamethasone co-treated with Ascorbic Acid co-treated with beta-glycerophosphoric acid] affects the expression of ESR1 protein] (PMID 28921615)
- mono-(2-ethylhexyl)phthalate binds to and results in increased activity of ESR1 protein (PMID 20209442)
- [monoethyl phthalate co-treated with mono-(2-ethylhexyl)phthalate co-treated with mono-isobutyl phthalate co-treated with monoisononylphthalate co-treated with mono-benzyl phthalate] results in decreased expression of ESR1 mRNA (PMID 31884101)
- [monoethyl phthalate co-treated with mono-(2-ethylhexyl)phthalate co-treated with mono-isobutyl phthalate co-treated with monoisononylphthalate co-treated with mono-benzyl phthalate] results in decreased expression of ESR2 mRNA (PMID 31884101)
- [mono-(2-ethylhexyl)phthalate co-treated with Tretinoin] results in increased expression of ESX1 mRNA (PMID 36189433)
- [mono-(2-ethylhexyl)phthalate co-treated with Tretinoin] results in increased expression of ESYT3 mRNA (PMID 36189433)
- [monoethyl phthalate co-treated with mono-(2-ethylhexyl)phthalate co-treated with monobutyl phthalate co-treated with monoisononylphthalate co-treated with mono-isobutyl phthalate co-treated with mono-benzyl phthalate] affects the expression of ETL4 mRNA (PMID 39752319)
- [mono-(2-ethylhexyl)phthalate co-treated with Tretinoin] results in increased expression of ETV4 mRNA (PMID 36189433)
- [mono-(2-ethylhexyl)phthalate co-treated with Tretinoin] results in decreased expression of F2RL1 mRNA (PMID 36189433)
- [monoethyl phthalate co-treated with mono-(2-ethylhexyl)phthalate co-treated with monobutyl phthalate co-treated with monoisononylphthalate co-treated with mono-isobutyl phthalate co-treated with mono-benzyl phthalate] affects the expression of FABP3 mRNA (PMID 39752319)
- T 0070907 inhibits the reaction [mono-(2-ethylhexyl)phthalate results in increased expression of FABP4 mRNA] (PMID 35421560)
- [mono-(2-ethylhexyl)phthalate co-treated with Tretinoin] results in increased expression of FAM107A mRNA (PMID 36189433)
- [mono-(2-ethylhexyl)phthalate co-treated with Tretinoin] results in decreased expression of FAM155A mRNA (PMID 36189433)
- [mono-(2-ethylhexyl)phthalate co-treated with Tretinoin] results in decreased expression of FAM180A mRNA (PMID 36189433)
- [mono-(2-ethylhexyl)phthalate co-treated with Tretinoin] results in decreased expression of FAM181B mRNA (PMID 36189433)
- [mono-(2-ethylhexyl)phthalate co-treated with Tretinoin] results in decreased expression of FAM198A mRNA (PMID 36189433)
- [mono-(2-ethylhexyl)phthalate co-treated with Tretinoin] results in decreased expression of FAM43B mRNA (PMID 36189433)
- [mono-(2-ethylhexyl)phthalate co-treated with Tretinoin] results in decreased expression of FAM46C mRNA (PMID 36189433)
- [mono-(2-ethylhexyl)phthalate co-treated with Tretinoin] results in increased expression of FAM46D mRNA (PMID 36189433)
- [mono-(2-ethylhexyl)phthalate co-treated with Tretinoin] results in increased expression of FAM78A mRNA (PMID 36189433)
- [mono-(2-ethylhexyl)phthalate co-treated with Tretinoin] results in increased expression of FAM81A mRNA (PMID 36189433)
- [mono-(2-ethylhexyl)phthalate co-treated with Tretinoin] results in decreased expression of FAM81B mRNA (PMID 36189433)
- [mono-(2-ethylhexyl)phthalate co-treated with Tretinoin] results in increased expression of FAP mRNA (PMID 36189433)
- FASL protein modified form affects the reaction [mono-(2-ethylhexyl)phthalate results in increased expression of FAS protein] (PMID 12490136)
- FASL affects the susceptibility to mono-(2-ethylhexyl)phthalate (PMID 20100735)
- FASL protein modified form affects the susceptibility to mono-(2-ethylhexyl)phthalate (PMID 12490136)
- [Genistein co-treated with mono-(2-ethylhexyl)phthalate] results in increased expression of FASN mRNA (PMID 27181934)
- [mono-(2-ethylhexyl)phthalate co-treated with Tretinoin] results in decreased expression of FBXO15 mRNA (PMID 36189433)
- [mono-(2-ethylhexyl)phthalate co-treated with Tretinoin] results in increased expression of FBXO32 mRNA (PMID 36189433)
- [mono-(2-ethylhexyl)phthalate co-treated with Tretinoin] results in decreased expression of FBXO41 mRNA (PMID 36189433)
- [mono-(2-ethylhexyl)phthalate co-treated with Tretinoin] results in increased expression of FDX1 mRNA (PMID 36189433)
- mono-(2-ethylhexyl)phthalate promotes the reaction [8-Bromo Cyclic Adenosine Monophosphate results in decreased expression of FDXR protein] (PMID 34768887)
- [mono-(2-ethylhexyl)phthalate co-treated with Tretinoin] results in decreased expression of FENDRR mRNA (PMID 36189433)
- [mono-(2-ethylhexyl)phthalate co-treated with Tretinoin] results in decreased expression of FER1L4 mRNA (PMID 36189433)
- [monoethyl phthalate co-treated with mono-(2-ethylhexyl)phthalate co-treated with monobutyl phthalate co-treated with monoisononylphthalate co-treated with mono-isobutyl phthalate co-treated with mono-benzyl phthalate] affects the expression of FETUB mRNA (PMID 39752319)
- [mono-(2-ethylhexyl)phthalate co-treated with Tretinoin] results in increased expression of FGF1 mRNA (PMID 36189433)
- [mono-(2-ethylhexyl)phthalate co-treated with Tretinoin] results in decreased expression of FGF12 mRNA (PMID 36189433)
- alpha-cyano-4-hydroxycinnamate inhibits the reaction [mono-(2-ethylhexyl)phthalate results in increased expression of FGF21 mRNA] (PMID 31009676)
- PPARA gene mutant form inhibits the reaction [mono-(2-ethylhexyl)phthalate results in increased expression of FGF21 mRNA] (PMID 20123618)
- PPARA inhibits the reaction [PPARA gene mutant form inhibits the reaction [mono-(2-ethylhexyl)phthalate results in increased expression of FGF21 mRNA]] (PMID 20123618)
- [mono-(2-ethylhexyl)phthalate co-treated with Tretinoin] results in decreased expression of FGF8 mRNA (PMID 36189433)
- [mono-(2-ethylhexyl)phthalate co-treated with Tretinoin] results in increased expression of FGF9 mRNA (PMID 36189433)
- [mono-(2-ethylhexyl)phthalate co-treated with Tretinoin] results in increased expression of FHOD3 mRNA (PMID 36189433)
- [mono-(2-ethylhexyl)phthalate co-treated with Tretinoin] results in decreased expression of FIBIN mRNA (PMID 36189433)
- [mono-(2-ethylhexyl)phthalate co-treated with Tretinoin] results in increased expression of FIGLA mRNA (PMID 36189433)
- [monoethyl phthalate co-treated with mono-(2-ethylhexyl)phthalate co-treated with monobutyl phthalate co-treated with monoisononylphthalate co-treated with mono-isobutyl phthalate co-treated with mono-benzyl phthalate] affects the expression of FILIP1L mRNA (PMID 39752319)
- [monoethyl phthalate co-treated with mono-(2-ethylhexyl)phthalate co-treated with monobutyl phthalate co-treated with monoisononylphthalate co-treated with mono-isobutyl phthalate co-treated with mono-benzyl phthalate] affects the expression of FKBP6 mRNA (PMID 39752319)
- [mono-(2-ethylhexyl)phthalate co-treated with Tretinoin] results in decreased expression of FLT3 mRNA (PMID 36189433)
- [mono-(2-ethylhexyl)phthalate co-treated with Tretinoin] results in decreased expression of FLVCR2 mRNA (PMID 36189433)
- [mono-(2-ethylhexyl)phthalate co-treated with Tretinoin] results in decreased expression of FMN1 mRNA (PMID 36189433)
- [monoethyl phthalate co-treated with mono-(2-ethylhexyl)phthalate co-treated with monobutyl phthalate co-treated with monoisononylphthalate co-treated with mono-isobutyl phthalate co-treated with mono-benzyl phthalate] affects the expression of FMN1 mRNA (PMID 39752319)
- [mono-(2-ethylhexyl)phthalate co-treated with Tretinoin] results in increased expression of FMO2 mRNA (PMID 36189433)
- [mono-(2-ethylhexyl)phthalate co-treated with Tretinoin] results in increased expression of FMR1NB mRNA (PMID 36189433)
- [mono-(2-ethylhexyl)phthalate co-treated with Tretinoin] results in increased expression of FNBP1 mRNA (PMID 36189433)
- [mono-(2-ethylhexyl)phthalate co-treated with Tretinoin] results in increased expression of FNDC1 mRNA (PMID 36189433)
- mono-(2-ethylhexyl)phthalate inhibits the reaction [GDNF protein results in increased expression of FOS mRNA] (PMID 22564763)
- mono-(2-ethylhexyl)phthalate inhibits the reaction [GDNF protein results in increased expression of FOS protein] (PMID 22564763)
- [mono-(2-ethylhexyl)phthalate co-treated with Tretinoin] results in decreased expression of FOSB mRNA (PMID 36189433)
- [mono-(2-ethylhexyl)phthalate co-treated with Tretinoin] results in increased expression of FOXA1 mRNA (PMID 36189433)
- [mono-(2-ethylhexyl)phthalate co-treated with Tretinoin] results in decreased expression of FOXD3 mRNA (PMID 36189433)
- [mono-(2-ethylhexyl)phthalate co-treated with Tretinoin] results in decreased expression of FOXF1 mRNA (PMID 36189433)
- [mono-(2-ethylhexyl)phthalate co-treated with Tretinoin] results in increased expression of FOXH1 mRNA (PMID 36189433)
- [mono-(2-ethylhexyl)phthalate co-treated with Tretinoin] results in increased expression of FOXL2 mRNA (PMID 36189433)
- mono-(2-ethylhexyl)phthalate promotes the reaction [Tretinoin results in increased expression of FOXL2 protein] (PMID 36189433)
- [mono-(2-ethylhexyl)phthalate co-treated with Tretinoin] results in increased expression of FOXL2OS mRNA (PMID 36189433)
- [mono-(2-ethylhexyl)phthalate co-treated with Genistein] results in increased expression of FOXO1 mRNA (PMID 34942354)
- [mono-(2-ethylhexyl)phthalate co-treated with Tretinoin] results in decreased expression of FOXO6 mRNA (PMID 36189433)
- [mono-(2-ethylhexyl)phthalate co-treated with Tretinoin] results in decreased expression of FOXR1 mRNA (PMID 36189433)
- [mono-(2-ethylhexyl)phthalate co-treated with Tretinoin] results in decreased expression of FOXS1 mRNA (PMID 36189433)
- [mono-(2-ethylhexyl)phthalate co-treated with Tretinoin] results in decreased expression of FREM3 mRNA (PMID 36189433)
- [mono-(2-ethylhexyl)phthalate co-treated with Tretinoin] results in decreased expression of FRMPD4 mRNA (PMID 36189433)
- [monoethyl phthalate co-treated with mono-(2-ethylhexyl)phthalate co-treated with monobutyl phthalate co-treated with monoisononylphthalate co-treated with mono-isobutyl phthalate co-treated with mono-benzyl phthalate] affects the expression of FRZB mRNA (PMID 39752319)
- [monoethyl phthalate co-treated with mono-(2-ethylhexyl)phthalate co-treated with mono-isobutyl phthalate co-treated with monoisononylphthalate co-treated with mono-benzyl phthalate] results in decreased expression of FSHR mRNA (PMID 31884101)
- [mono-(2-ethylhexyl)phthalate co-treated with Tretinoin] results in increased expression of FSTL3 mRNA (PMID 36189433)
- ferrostatin-1 inhibits the reaction [mono-(2-ethylhexyl)phthalate results in increased expression of FTH1 protein] (PMID 34863575)
- HIF1A gene mutant form inhibits the reaction [mono-(2-ethylhexyl)phthalate results in increased expression of FTH1 protein] (PMID 34863575)
- [mono-(2-ethylhexyl)phthalate co-treated with Tretinoin] results in increased expression of FTHL17 mRNA (PMID 36189433)
- [mono-(2-ethylhexyl)phthalate co-treated with Tretinoin] results in increased expression of FTHL17B mRNA (PMID 36189433)
- [mono-(2-ethylhexyl)phthalate co-treated with Tretinoin] results in increased expression of FTHL17D mRNA (PMID 36189433)
- [mono-(2-ethylhexyl)phthalate co-treated with Tretinoin] results in increased expression of FUT9 mRNA (PMID 36189433)
- [mono-(2-ethylhexyl)phthalate co-treated with Tretinoin] results in increased expression of FZD7 mRNA (PMID 36189433)
- [mono-(2-ethylhexyl)phthalate co-treated with Tretinoin] results in decreased expression of GABBR2 mRNA (PMID 36189433)
- [mono-(2-ethylhexyl)phthalate co-treated with Tretinoin] results in decreased expression of GABRB2 mRNA (PMID 36189433)
- [mono-(2-ethylhexyl)phthalate co-treated with Tretinoin] results in decreased expression of GABRG3 mRNA (PMID 36189433)
- [mono-(2-ethylhexyl)phthalate co-treated with Tretinoin] results in increased expression of GABRQ mRNA (PMID 36189433)
- pifithrin inhibits the reaction [mono-(2-ethylhexyl)phthalate results in increased expression of GADD45A protein] (PMID 33162236)
- [mono-(2-ethylhexyl)phthalate co-treated with Tretinoin] results in decreased expression of GAL mRNA (PMID 36189433)
- [mono-(2-ethylhexyl)phthalate co-treated with Tretinoin] results in decreased expression of GALNT14 mRNA (PMID 36189433)
- [monoethyl phthalate co-treated with mono-(2-ethylhexyl)phthalate co-treated with monobutyl phthalate co-treated with monoisononylphthalate co-treated with mono-isobutyl phthalate co-treated with mono-benzyl phthalate] affects the expression of GAS6 mRNA (PMID 39752319)
- [mono-(2-ethylhexyl)phthalate co-treated with Tretinoin] results in increased expression of GATA6 mRNA (PMID 36189433)
- [mono-(2-ethylhexyl)phthalate co-treated with Tretinoin] results in increased expression of GATA6OS mRNA (PMID 36189433)
- [mono-(2-ethylhexyl)phthalate co-treated with Tretinoin] results in increased expression of GBP2 mRNA (PMID 36189433)
- [mono-(2-ethylhexyl)phthalate co-treated with Tretinoin] results in increased expression of GBX1 mRNA (PMID 36189433)
- [mono-(2-ethylhexyl)phthalate co-treated with Tretinoin] results in increased expression of GCGR mRNA (PMID 36189433)
- [monoethyl phthalate co-treated with mono-(2-ethylhexyl)phthalate co-treated with monobutyl phthalate co-treated with monoisononylphthalate co-treated with mono-isobutyl phthalate co-treated with mono-benzyl phthalate] affects the expression of GCLM mRNA (PMID 39752319)
- [monoethyl phthalate co-treated with mono-(2-ethylhexyl)phthalate co-treated with monobutyl phthalate co-treated with monoisononylphthalate co-treated with mono-isobutyl phthalate co-treated with mono-benzyl phthalate] affects the expression of GCNT1 mRNA (PMID 39752319)
- mono-(2-ethylhexyl)phthalate inhibits the reaction [GDNF protein results in increased phosphorylation of MAPK1 protein] (PMID 22564763)
- mono-(2-ethylhexyl)phthalate inhibits the reaction [GDNF protein results in increased phosphorylation of MAPK3 protein] (PMID 22564763)
- [mono-(2-ethylhexyl)phthalate co-treated with Tretinoin] results in decreased expression of GFRA2 mRNA (PMID 36189433)
- [mono-(2-ethylhexyl)phthalate co-treated with Tretinoin] results in increased expression of GFRA4 mRNA (PMID 36189433)
- [monoethyl phthalate co-treated with mono-(2-ethylhexyl)phthalate co-treated with monobutyl phthalate co-treated with monoisononylphthalate co-treated with mono-isobutyl phthalate co-treated with mono-benzyl phthalate] affects the expression of GGH mRNA (PMID 39752319)
- Lycopene inhibits the reaction [mono-(2-ethylhexyl)phthalate results in decreased expression of and results in increased phosphorylation of GJA1 protein] (PMID 36087924)
- mono-(2-ethylhexyl)phthalate results in decreased expression of and results in increased phosphorylation of GJA1 protein (PMID 36087924)
- selenomethylselenocysteine inhibits the reaction [mono-(2-ethylhexyl)phthalate results in decreased expression of GJA1 protein] (PMID 39360521)
- [mono-(2-ethylhexyl)phthalate co-treated with Tretinoin] results in increased expression of GJB1 mRNA (PMID 36189433)
- [mono-(2-ethylhexyl)phthalate co-treated with Tretinoin] results in decreased expression of GJB3 mRNA (PMID 36189433)
- [mono-(2-ethylhexyl)phthalate co-treated with Tretinoin] results in decreased expression of GJB4 mRNA (PMID 36189433)
- [mono-(2-ethylhexyl)phthalate co-treated with Tretinoin] results in decreased expression of GLDN mRNA (PMID 36189433)
- [mono-(2-ethylhexyl)phthalate co-treated with Tretinoin] results in increased expression of GLT1D1 mRNA (PMID 36189433)
- [monoethyl phthalate co-treated with mono-(2-ethylhexyl)phthalate co-treated with monobutyl phthalate co-treated with monoisononylphthalate co-treated with mono-isobutyl phthalate co-treated with mono-benzyl phthalate] affects the expression of GLUL mRNA (PMID 39752319)
- [mono-(2-ethylhexyl)phthalate co-treated with Tretinoin] results in decreased expression of GLYATL3 mRNA (PMID 36189433)
- [monoethyl phthalate co-treated with mono-(2-ethylhexyl)phthalate co-treated with monobutyl phthalate co-treated with monoisononylphthalate co-treated with mono-isobutyl phthalate co-treated with mono-benzyl phthalate] affects the expression of GMNN mRNA (PMID 39752319)
- [mono-(2-ethylhexyl)phthalate co-treated with Tretinoin] results in increased expression of GNB3 mRNA (PMID 36189433)
- [mono-(2-ethylhexyl)phthalate co-treated with Tretinoin] results in increased expression of GNG4 mRNA (PMID 36189433)
- [mono-(2-ethylhexyl)phthalate co-treated with Tretinoin] results in decreased expression of GNMT mRNA (PMID 36189433)
- [monoethyl phthalate co-treated with mono-(2-ethylhexyl)phthalate co-treated with monobutyl phthalate co-treated with monoisononylphthalate co-treated with mono-isobutyl phthalate co-treated with mono-benzyl phthalate] affects the expression of GPAM mRNA (PMID 39752319)
